SPO0590 regulon
Roseovarius sp. 217, RegPrecise 3

Biological process: Sugar utilization
Regulator family: LacI
Regulator locus tag: ROS217_11196
Regulog: SPO0590 - Rhodobacterales
Regulator type: Transcription factor
Regulation mode: repressor
Size: 9 genes in 2 operons
Method: comparative genomics reconstruction; positions are relative to the first gene's start codon

Regulated operons:
Operon dctP-dctQ-dctM-hisD1-gno-sdh-usp-ldh
  Site: ATATGTAAGCGCTTACATTT at -265 (score 6.6)
  dctP (ROS217_11206): C4-dicarboxylate ABC transporter, periplasmic component
  dctQ (ROS217_11211): C4-dicarboxylate ABC transporter, small permease component
  dctM (ROS217_11216): C4-dicarboxylate ABC transporter, large permease component
  hisD1 (ROS217_11221): putative histidinol dehydrogenase
  gno (ROS217_11226): Gluconate 5-dehydrogenase (EC 1.1.1.69)
  sdh (ROS217_11231): Sorbitol dehydrogenase (EC 1.1.1.14)
  usp (ROS217_11236): Universal stress family protein
  ldh (ROS217_11241): L-lactate dehydrogenase (EC 1.1.2.3)
Operon SPO0590
  Site: AAATGTAAGCGCTTACATAT at -96 (score 6.6)
  SPO0590 (ROS217_11196): Transcriptional regulator, LacI family
